Caption: Menaquinone-7 (MK-7) biosynthetic pathway in B. subtilis BS016. The biosynthetic pathway of MK-7 in B. subtilis primarily comprises seven modules: the glycerol assimilation, MK-7, shikimate (SA), methylerythritol phosphate (MEP), pentose phosphate (PPP), and glycolysis (EMP) pathways, as well as the tricarboxylic acid (TCA) cycle. Compounds involved in the reactions are labeled in black text, and genes that were previously enhanced through overexpression are labeled in gray text. The artwork used in this figure was adapted from Servier Medical Art (http://smart.servier.com/). Servier Medical Art is licensed under Creative Commons Attribution 3.0 Unported License
Paper: Directed screening and spatial coupling of farnesyl diphosphate synthase for enhancing menaquinone-7 production in Bacillus subtilis. Xiumin Ding, et al. Microb Cell Fact. 2026;25(NA). PMC12903253, F1
Pathway figure: Menaquinone-7 (MK-7) biosynthetic pathway in B
